Pheromone response pathway of S
Signalling in the Yeasts: An Informational Cascade  with Links to the Filamentous Fungi. Flora Banuett. Microbiol Mol Biol Rev. 1998 Jun;62(2):249-274. PMC98914, F10

Pheromone response pathway of S. pombe. Ste11 is a key regulator of sexual differentiation in S. pombe. Its transcription is induced by the Sty pathway in response to nitrogen starvation (right) (also see Fig. ). Its activity may be regulated by the Spk1 MAPK (middle). Ras1 and Gα-GTP are both necessary for activation of the pheromone response MAPK cascade. The target genes for this pathway include the pheromone precursor and receptor genes, the ste6 gene (encoding the GEF for Ras1), fus1 (required for cell fusion), mat1-Pm and mat1-Mm, and other genes (Table ). Nitrogen starvation is indispensable for the pheromone response, since addition of pheromones to cells growing in rich medium does not elicit the mating response. Ras1 is proposed to regulate a morphogenetic cascade (left) by activation of Scd1 (a proposed GEF for Cdc42). Cdc42 in turn activates Shk1, a Ste20 homolog. See the text for details. Solid arrows indicate activation; dashed arrows indicate that evidence is limited or nonexistent.

Automatic matches of the figure's words to Homo sapiens gene names (unchecked): CDC42, ATF1
